Curated chemical-gene interactions, Comparative Toxicogenomics Database
Organism: Mus musculus

Effects on cell and tissue processes:
- [3-(2-hydroxy-4-(1,1-dimethylheptyl)phenyl)-4-(3-hydroxypropyl)cyclohexanol affects arachidonic acid metabolic process] which results in decreased abundance of the compound, in Corpus Striatum (PMID 30542263)
- [3-(2-hydroxy-4-(1,1-dimethylheptyl)phenyl)-4-(3-hydroxypropyl)cyclohexanol affects arachidonic acid metabolic process] which results in decreased abundance of the compound, in Hippocampus (PMID 30542263)
- [3-(2-hydroxy-4-(1,1-dimethylheptyl)phenyl)-4-(3-hydroxypropyl)cyclohexanol affects arachidonic acid metabolic process] which results in decreased abundance of the compound, in Cerebellum (PMID 30542263)
- [3-(2-hydroxy-4-(1,1-dimethylheptyl)phenyl)-4-(3-hydroxypropyl)cyclohexanol affects arachidonic acid metabolic process] which results in decreased abundance of the compound, in Thalamus (PMID 30542263)
- [3-(2-hydroxy-4-(1,1-dimethylheptyl)phenyl)-4-(3-hydroxypropyl)cyclohexanol affects arachidonic acid metabolic process] which results in decreased abundance of the compound, in Mesencephalon (PMID 30542263)
- [3-(2-hydroxy-4-(1,1-dimethylheptyl)phenyl)-4-(3-hydroxypropyl)cyclohexanol affects arachidonic acid metabolic process] which results in decreased abundance of the compound, in Brain Stem (PMID 30542263)

Compound: N-arachidonoyl L-serine (MeSH C509235)
